Pathway figure: Ectoine and 5-hydroxyectoine catabolism
Paper: Deciphering the evolutionary history of ectoine catabolism, a compatible solute utilized by Vibrio diabolicus as an osmoprotectant and a nutrient source. Katherine E. Boas Lichty, et al. Appl Environ Microbiol. 2026 May;92(5). PMC13188858, F2

Caption: Pathway of ectoine and 5-hydroxyectoine catabolism. The catabolism pathway presented is based upon studies in Ruegeria pomeroyi. The enzymes and intermediate compounds in the catabolism pathway are described by Bremer and colleagues (28, 38, 39). Dotted arrows indicate proposed roles. Double blue line represents inner membrane with ABC-type, TRAP-type, and BCCT transporters experimentally shown to uptake ectoine (9–11, 22–28)
